Automatic matches of the figure's words to Homo sapiens gene names (unchecked): BDNF, SIRT3, NRF1, TFAM

Caption: Exercise and fasting affect subcellular processes in neurons by brain‐intrinsic mechanisms mediated by increased neuronal network activity, and via signals coming from the periphery including 3‐β‐hydroxybutyrate (3HB), cathepsin B, and irisin. Intellectual challenges involve increased neuronal network activity and consequent activation of calcium‐responsive pathways. BDNF expression is up‐regulated by neuronal network activity, as well as 3HB, cathepsin B, and irisin, and BDNF is known to mediate, at least in part, the enhancement of neuronal plasticity and stress resistance by exercise, fasting, and intellectual challenges. Exercise, fasting, and intellectual challenges result in the activation of glutamate receptors at excitatory synapses, Ca2+ influx, and activation of Ca2+ calmodulin‐dependent protein kinase (CaMK) which, in turn, activates the transcription factor cyclic AMP response element‐binding protein (CREB). CREB can directly and indirectly modulate mitochondrial biogenesis via expression of several genes (i.e. BDNF, PGC‐1α, NRF1, PPARα, and TFAM). Activation of glutamate receptors also induces the expression of the mitochondrial protein sirtuin 3 (SIRT3) which can protect neurons by deacetylating superoxide dismutase 2 (SOD2) to increase its enzymatic activity, and thus reduce mitochondrial oxidative stress, and by inhibiting cyclophilin D (CycD), a protein involved in the formation of membrane permeability transition pores (PTP). 3‐β‐Hydroxybutyrate (3HB) can induce BDNF expression in neurons via the Ca2+–CREB pathway, and a pathway involving mitochondrial reactive oxygen species (ROS) and activation of the transcription factor nuclear factor κB (NF‐κB). BDNF is released from neurons and activates the receptor tropomyosin receptor kinase B (TrkB), on the same neuron and adjacent neurons, engaging downstream intracellular pathways which activate transcription factors that induce the expression of genes encoding proteins involved in synaptic plasticity, learning and memory, and neuronal stress resistance. Abbreviations are as follows: Pgc1a, peroxisome proliferator‐activated receptor gamma coactivator 1‐alpha; NRF1, nuclear regulatory factor 1; PPARα, peroxisome proliferator‐activated receptor α; TFAM, mitochondrial transcription factor A; GLUT3, glucose transporter 3; MCT2, monocarboxylic acid transporter 2; PI3K, phosphoinositide 3 kinase; Akt, protein kinase B; ERK, extracellular signal regulated kinase; ETC., electron transport chain; ATP, adenosine‐5′‐triphosphate; APE1, apurinic/apyrimidinic endonuclease 1.
Paper: Brain metabolism in health, aging, and neurodegeneration. Simonetta Camandola, et al. EMBO J. 2017 Jun 1;36(11):1474-1492. PMC5452017, F5
Pathway figure: Brain metabolism in health, aging, and neurodegeneration
